S100a5 (MGI:MGI:1338915)
Organism: Mus musculus
Type: Gene Ontology causal activity model

Annotated activities:
- S100a5 has no recorded biological process [no data found: GO_REF:0000015]
Other statements:
- S100a5 (located in neuronal cell body) [direct assay: PMID 21646512]